# DNA-directed RNA polymerase II complex
Organism: Drosophila melanogaster
Complex Portal accession: CPX-2625
Also called: Pol II complex

Catalyzes the transcription of RNA from a DNA template by acting as a nucleotidyl transferase that polymerizes ribonucleotides at the 3' end of an RNA transcript. Synthesizes precursors of mRNAs, and most snRNA and microRNAs. During a transcription cycle, Pol II, general transcription factors and the mediator complex assemble as the preinitiation complex (PIC) at the promoter. 11-15 base pairs of DNA surrounding the transcription start site are melted and the single-stranded DNA template strand of the promoter is positioned deeply within the central active site cleft of Pol II to form the open complex. After synthesis of about 30 bases of RNA, Pol II releases its contacts with the core promoter and the rest of the transcription machinery (promoter clearance) and enters the stage of transcription elongation in which it moves on the template as the transcript elongates. Pol II appears to oscillate between inactive and active conformations at each step of nucleotide addition.

Properties: Pol II is composed of mobile elements that move relative to each other. The core element with the central large cleft comprises RPB3, RBP10, RPB11, RPB12 and regions of RPB1 and RPB2 forming the active center. The clamp element (portions of RPB1, RPB2 and RPB3) is connected to the core through a set of flexible switches and moves to open and close the cleft. The cleft is surrounded by jaws: an upper jaw formed by portions of RBP1, RPB2 and RPB9, and a lower jaw. The jaws are thought to grab the incoming DNA template. The fork loop 1 (RPB2) interacts with the RNA-DNA hybrid, possibly stabilizing it.

Gene Ontology: RNA polymerase II transcription regulatory region sequence-specific DNA binding (GO:0000977); single-stranded RNA binding (GO:0003727); nucleus (GO:0005634); RNA polymerase II, core complex (GO:0005665); transcription initiation at RNA polymerase II promoter (GO:0006367)

Components:
magnesium(2+) (CHEBI:18420)
zinc(2+) (CHEBI:29105)
Polr2C (UniProt O97183)
Polr2A (DNA-directed RNA polymerase II subunit RPB1, UniProt P04052)
Polr2B (DNA-directed RNA polymerase II subunit RPB2, UniProt P08266)
Polr2I (DNA-directed RNA polymerase II subunit RPB9, UniProt P36958)
Polr2F (DNA-directed RNA polymerases I, II, and III subunit RPABC2, UniProt Q24320)
Polr2K (UniProt Q6IGE3)
Polr2E (UniProt Q7JZF5)
Polr2L (DNA-directed RNA polymerases I, II, and III subunit RPABC5, UniProt Q9VC49)
Polr2M (UniProt Q9VDY6)
Polr2D (DNA-directed RNA polymerase II subunit Rpb4, UniProt Q9VEA5)
Polr2G (UniProt Q9VFB5)
Polr2J (DNA-directed RNA polymerase II subunit RPB11, UniProt Q9VJE4)
Polr2H (UniProt Q9VNZ3)

EC: 2.7.7.6
Rhea reactions: RHEA:21248
Evidence: biological system reconstruction evidence based on inference from background scientific knowledge used in manual assertion (ECO:0005547)
References: PMID 10908585, PMID 30190596, PMID 33274328